Organism: Homo sapiens

Complexes listed under this subunit:
- [this subunit] x4 [PDB; PDB:9ay9]

Subunit: PRMT9